Reaction: Tetrangulol <=> 19-Hydroxytetrangulol
KEGG reaction R06653

## Equation
Tetrangulol <=> 19-Hydroxytetrangulol

## Compounds
- Tetrangulol (C12397, C19H12O4)
- 19-Hydroxytetrangulol (C12399, C19H12O5)

## Substrate-product pairs
- Tetrangulol / 19-Hydroxytetrangulol (RC00269)

## Pathways
- Biosynthesis of type II polyketide products (map01057)
